Chorismate Biosynthesis

ModelSEED biochemistry holds 18 reactions in this class.

Broader classes: Aromatic Compound Biosynthesis

Narrower classes: 3-Dehydroquinate Biosynthesis

Pathways whose reactions all fall in this class (5):
- 3-dehydroquinate biosynthesis I (2 reactions)
- 3-dehydroquinate biosynthesis II (archaea) (6 reactions)
- chorismate biosynthesis from 3-dehydroquinate (10 reactions)
- chorismate biosynthesis I (12 reactions)
- chorismate biosynthesis II (archaea) (16 reactions)